MNXR143039: Two linked disacharide pentapeptide and tripeptide murein units (uncrosslinked, middle of chain) exchange

Reaction: Two linked disacharide pentapeptide and tripeptide murein units (uncrosslinked, middle of chain) (MNXM738663) [side 1] = Two linked disacharide pentapeptide and tripeptide murein units (uncrosslinked, middle of chain) (MNXM738663) [side 2]
Mass and charge balanced. Transport between compartments.
Compounds:
- Two linked disacharide pentapeptide and tripeptide murein units (uncrosslinked, middle of chain) (MNXM738663; biggM:murein5p3p), C74H114N14O40, charge -4, SMILES CC(=O)NC1=COC(CO)C(OC2OC(CO)C(OC3OC(CO)C(OC4OC(CO)C(O)C(O)C4NC(C)=O)C(OC(C)C(=O)NC(C)C(=O)NC(CCC(=O)[O-])C(=O)NC(CCCC([NH3+])C(=O)[O-])C(=O)[O-])C3NC(C)=O)C(O)C2NC(C)=O)C1OC(C)C(=O)NC(C)C(=O)NC(CCC(=O)[O-])C(=O)NC(CCCC([NH3+])C(=O)[O-])C(=O)NC(C)C(=O)NC(C)C(=O)[O-]

The same reaction in each source database:
- BiGG EX_murein5p3p_e (Two linked disacharide pentapeptide and tripeptide murein units (uncrosslinked, middle of chain) exchange): Two linked disacharide pentapeptide and tripeptide murein units (uncrosslinked, middle of chain) [model boundary] = Two linked disacharide pentapeptide and tripeptide murein units (uncrosslinked, middle of chain) [extracellular]
